SGCZ: pathway-derived functional interactions
Reactome functional interaction network. Organism: Homo sapiens.

SGCZ is functionally linked, without direction, to [same complex, shared input] AGRN, DAG1, DMD, DTNA, DTNB, HSPG2, LAMA1, LAMA2, LAMB1, LAMC1, SGCA, SGCB, SGCD, SGCE, SNTA1, SNTB1, SNTB2, SNTG2, SSPN, UTRN.